EC 1.5.1.24: N(5)-(carboxyethyl)ornithine synthase

Class: Oxidoreductases (EC 1.-.-.-) > Acting on the CH-NH group of donors (EC 1.5.-.-) > With NAD(+) or NADP(+) as acceptor (EC 1.5.1.-)
Reaction catalysed:
- N(5)-[1(S)-1-carboxyethyl]-L-ornithine + NADP(+) + H2O = L-ornithine + pyruvate + NADPH + H(+)
Rhea reactions: N(5)-[1(S)-1-carboxyethyl]-L-ornithine + NADP(+) + H2O = L-ornithine + pyruvate + NADPH + H(+) (RHEA:18661)
Comments:
- In the reverse direction L-lysine can act instead of L-ornithine, more slowly.
- Acts on the amino group (cf. EC 1.5.1.16).

Swiss-Prot proteins (3 in 3 organisms):
- Clostridium botulinum (strain Hall / ATCC 3502 / NCTC 13319 / Type A): ceo (A5HZ59)
- Lactococcus lactis subsp. lactis (Streptococcus lactis): ceo (P15244)
- Lactococcus lactis subsp. lactis (strain IL1403) (Streptococcus lactis): ceo (Q9CG73)
